MIBiG BGC0000961: bactobolin

Organism: Burkholderia thailandensis E264 (NCBI taxon 271848)
Biosynthetic class: NRPS, Type I; PKS
Locus: CP000085.1, positions 1445675-1482269
Annotation: completeness unknown, quality questionable.

Compounds
bactobolin: C14H20Cl2N2O6, 382.0698 Da; SMILES [H][C@@](C)(N)C(=O)N[C@@H]1[C@]2([H])[C@@H](O)[C@H](O)CC(O)=C2C(=O)O[C@]1(C)C(Cl)Cl; bioactivity: antibacterial, antifungal, cytotoxic; database ids npatlas:NPA05764, pubchem:54676871

Genes, in cluster order
BTH_II1222 (ABC34571.1; 381 aa, + strand): 4-hydroxyphenylpyruvate dioxygenase
BTH_II1223 (ABC36200.1; 98 aa, - strand): conserved hypothetical protein. domain order PCP
BTH_II1224 (ABC35151.1; 307 aa, - strand): CmaB. predicted role: biosynthetic, additional; domains PhyH
BTH_II1225 (ABC35825.1; 81 aa, - strand): hypothetical phosphopantetheine-containing protein. predicted role: biosynthetic, additional; domain order PP-binding
BTH_II1226 (ABC34137.1; 548 aa, - strand): peptide synthetase, putative. predicted role: biosynthetic, additional; domain order AMP-binding
BTH_II1227 (ABC34067.1; 206 aa, - strand): N-acyl homoserine lactone synthase. predicted role: biosynthetic; domains Autoind_synth
BTH_II1228 (ABC35966.1; 135 aa, - strand): conserved hypothetical protein
BTH_II1229 (ABC34499.1; 410 aa, + strand): sodium/hydrogen exchanger. predicted role: transport
BTH_II1230 (ABC35002.1; 285 aa, + strand): hypothetical protein. predicted role: biosynthetic, additional; domains PF00561
BTH_II1231 (ABC34774.1; 234 aa, - strand): autoinducer-binding transcriptional regulator, LuxR family. predicted role: regulatory
BTH_II1232 (ABC35159.1; 693 aa, - strand): oligopeptidase A
BTH_II1233 (ABC34305.1; 1446 aa, + strand): peptide synthetase, putative. predicted role: biosynthetic; domain order Condensation_LCL - AMP-binding - PP-binding - Condensation_LCL
BTH_II1234 (ABC34108.1; 1524 aa, + strand): JamP. predicted role: biosynthetic; domain order PKS_KS(Hybrid-KS) - PKS_AT - PKS_KR - PCP
BTH_II1235 (ABC35027.1; 1370 aa, + strand): JamP. predicted role: biosynthetic, additional; domain order PKS_KS(Hybrid-KS) - PKS_DHt - PKS_KR - PP-binding
BTH_II1236 (ABC34483.1; 1144 aa, + strand): nonribosomal peptide synthetase, putative. predicted role: biosynthetic; domain order AMP-binding - PCP - Condensation_LCL - PP-binding
BTH_II1237 (ABC34154.1; 779 aa, + strand): thiotemplate mechanism natural product synthetase. predicted role: biosynthetic, additional; domain order PKS_KS(Hybrid-KS) - PCP
BTH_II1238 (ABC35075.1; 530 aa, + strand): polyketide synthase
BTH_II1239 (ABC34220.1; 281 aa, + strand): acetyltransferase, GNAT family
BTH_II1240 (ABC35463.1; 280 aa, + strand): thioesterase II of alpha/beta hydrolase superfamily. predicted role: biosynthetic, additional; domain order Thioesterase
BTH_II1241 (ABC36044.1; 408 aa, + strand): drug resistance transporter, Bcr/CflA family protein, putative. predicted role: transport
BTH_II1242 (ABC36162.1; 281 aa, - strand): dioxygenase, TauD/TfdA family. predicted role: biosynthetic, additional; domain order TauD

References: PMID 21615115